Canonical Wnt signaling pathway ( Canonical Wnt signaling pathway Diagram )

Organism: Homo sapiens
Source: INOH (Pathway Commons 12) MI0032982; GO: Wnt signaling pathway (GO:0016055)

Contains the pathways:
- Signaling with Wnt (Canonical) ( Canonical Wnt signaling pathway Diagram ) (followed by: ; ; )
- Wnt secretory pathway (Canonical) ( Canonical Wnt signaling pathway Diagram ) (followed by: ; ; )
- Signaling without Wnt (Canonical) ( Canonical Wnt signaling pathway Diagram )

Evidence (PubMed): 15473860

Steps in order:

Step 1: Activation
Inputs: NLK [cytosol]
Outputs: NLK [nucleus]
Regulated by: TAK1 [cytosol]
Where:
  NLK: family of Homo sapiens NLK; Caenorhabditis elegans lit-1
  TAK1: family of Homo sapiens MAP3K7; Caenorhabditis elegans mom-4
Evidence (PubMed): 12556497, 15473860, 10488343
Leads to: step 2

Step 2: Phosphorylation
Inputs: TCF
Outputs: TCF_p {phosphorylated}
Compartment: nucleus
Catalysed by: NLK
Where:
  TCF: family of Homo sapiens TCF7, LEF1, TCF7L2, TCF7L1; Caenorhabditis elegans pop-1; Drosophila melanogaster pan; Xenopus laevis tcf7l1.L
  TCF_p: family of Homo sapiens TCF7, LEF1, TCF7L2, TCF7L1; Caenorhabditis elegans pop-1; Drosophila melanogaster pan; Xenopus laevis tcf7l1.L
Evidence (PubMed): 12556497, 15473860, 10380924, 15066285, 10391247
Leads to: step 3

Step 3: Translocation
Inputs: TCF_p {phosphorylated} [nucleus]
Outputs: TCF_p {phosphorylated} [cytosol]
Regulated by: 14-3-3 [cytosol]
Where:
  14-3-3: family of Homo sapiens YWHAZ, YWHAE, YWHAH, YWHAQ, SFN, YWHAB, YWHAG; Caenorhabditis elegans par-5
Evidence (PubMed): 15473860, 15066285

Step 4: Binding
Inputs: ICAT + beta-catenin
Outputs: beta-catenin:Chibby {form 1}
Compartment: nucleus
Where:
  ICAT: family of Homo sapiens CTNNBIP1; Xenopus laevis ctnnbip1.L
  beta-catenin: family of Homo sapiens CTNNB1; Caenorhabditis elegans wrm-1; Drosophila melanogaster arm; Xenopus laevis ctnnb1.L
  beta-catenin:Chibby {form 1} = complex of ICAT, beta-catenin
Evidence (PubMed): 15473860, 10898789

Step 5: Binding
Inputs: beta-catenin + Chibby
Outputs: beta-catenin:Chibby {form 2}
Compartment: nucleus
Where:
  Chibby: any of CBY1
  beta-catenin:Chibby {form 2} = complex of Chibby, beta-catenin
Evidence (PubMed): 12712206, 15473860

Step 6: Translocation
Inputs: Arrow/LRP5/6 [endoplasmic reticulum]
Outputs: Arrow/LRP5/6 [integral component of plasma membrane]
Regulated by: Boca/Mesd [endoplasmic reticulum]
Where:
  Arrow/LRP5/6: family of Homo sapiens LRP6, LRP5; Drosophila melanogaster arr
Evidence (PubMed): 12581524, 15473860, 12581525
Leads to: step 7, step 9

Step 7: Binding
Inputs: Kremen [integral component of plasma membrane] + Dkk [extracellular] + Arrow/LRP5/6 [integral component of plasma membrane]
Outputs: Dkk:Arrow/LRP5/6:Kremen [plasma membrane]
Where:
  Kremen: any of KREMEN1, KREMEN2
  Dkk: any of DKK4, DKK3, DKK1, DKK2
  Dkk:Arrow/LRP5/6:Kremen = complex of Arrow/LRP5/6, Kremen, Dkk
Evidence (PubMed): 12050670, 15473860
Leads to: step 8

Step 8: Translocation
Inputs: Arrow/LRP5/6 [integral component of plasma membrane]
Outputs: Arrow/LRP5/6 [endosome]
Evidence (PubMed): 12050670, 15473860

Step 9: Binding
Inputs: Arrow/LRP5/6 [integral component of plasma membrane] + Wise (IMR_0001162) [extracellular]
Outputs: Wise:Arrow/LRP5/6 {form 1} [plasma membrane]
Where:
  Wise:Arrow/LRP5/6 {form 1} = complex of Arrow/LRP5/6, Wise (IMR_0001162)
Evidence (PubMed): 12900447, 15473860

Step 10: Binding
Inputs: Wnt {palmitoylated} + SFRP
Outputs: Wnt:SFRP
Compartment: extracellular
Where:
  Wnt: family of Homo sapiens WNT10A, WNT1, WNT5B, WNT7A, WNT8A, WNT11, WNT10B, WNT7B, WNT4, WNT3A, WNT3, WNT9B, WNT9A, WNT8B, WNT2B, WNT2, WNT16, WNT5A, WNT6; Caenorhabditis elegans mom-2; Drosophila melanogaster wg
  SFRP: any of SFRP4, FRZB, SFRP2
  Wnt:SFRP = complex of Wnt {palmitoylated}, SFRP
Evidence (PubMed): 15473860, 9096311, 8824257

Step 11: Binding
Inputs: Wnt {palmitoylated} [extracellular] + HSPG [integral component of plasma membrane]
Outputs: Wnt:HSPG [plasma membrane]
Where:
  HSPG: any of HSPG2, SDC3, SDC4, GPC1, GPC4, CD44, SDC1, AGRN, SDC2
  Wnt:HSPG = complex of HSPG, Wnt {palmitoylated}
Evidence (PubMed): 10421371, 10978892, 15473860, 2158444

Step 12: Binding
Inputs: Wnt {palmitoylated} + WIF
Outputs: Wnt:WIF
Compartment: extracellular
Where:
  WIF: any of WIF1
  Wnt:WIF = complex of Wnt {palmitoylated}, WIF
Evidence (PubMed): 10201374, 15473860

Participating genes (sub-pathways included) (96): AGRN, APC, AXIN1, AXIN2, BCL9, BTRC, CBY1, CD44, CREBBP, CSNK1E, CTNNB1, CTNNBIP1, CUL1, DKK1, DKK2, DKK3, DKK4, DVL1, DVL1P1, DVL2, DVL3, EP300, FRAT1, FRAT2, FRZB, FZD1, FZD10, FZD2, FZD3, FZD4, FZD5, FZD6, FZD7, FZD8, FZD9, GPC1, GPC4, GSK3B, HSPG2, IGS_0000036, IGS_0000037, IMR_0001162, IMR_0100839, KREMEN1, KREMEN2, LEF1, LRP5, LRP6, MAP3K7, NLK, O16147, PYGO1, PYGO2, SDC1, SDC2, SDC3, SDC4, SFN, SFRP2, SFRP4, SKP1, SMAD4, SMARCA4, TCF7, TCF7L1, TCF7L2, TLE1, TLE2, TLE3, TLE4, WIF1, WNT1, WNT10A, WNT10B, WNT11, WNT16, WNT2, WNT2B, WNT3, WNT3A, WNT4, WNT5A, WNT5B, WNT6, WNT7A, WNT7B, WNT8A, WNT8B, WNT9A, WNT9B, YWHAB, YWHAE, YWHAG, YWHAH, YWHAQ, YWHAZ
Caenorhabditis elegans genes: apr-1, lit-1, mom-1, mom-2, mom-4, par-5, pop-1, unc-37, wrm-1
Drosophila melanogaster genes: Apc, Axn, Cul1, Roc1a, SkpA, arm, arr, boca, dsh, fz2, pan, por, slmb, wg
Xenopus laevis genes: apc.L, axin1.L, csnk1e.L, ctnnb1.L, ctnnbip1.L, frat2.S, tcf7l1.L, tle4.S